Organism: Mus musculus
Source: CORUM 5.0

Subunits:
1. Ppp2ca
2. Ppp2r1a
3. Ppp2r2b
4. Raf1

Complex: Raf1-PP2A holoenzyme complex (Ppp2r1a, Ppp2r2b, Ppp2ca), PDGF stimulated